NR2E1 (nuclear receptor subfamily 2, group E, member 1)
Signalling relations curated in SPIKE. Organism: Homo sapiens.

Interacts with: KPNA3 (IP) [PMID 16713569]; GSPT1 (IP) [PMID 16713569]